Curated chemical-gene interactions, Comparative Toxicogenomics Database
Organism: Homo sapiens

The compound results in increased expression of mRNA:
- AHSA1, AKR1C1, AKR1C2, ATF3, BAG3, CACYBP, CBR3, CHORDC1, DDIT3, DDIT4, DNAJA1, DNAJB4, FICD, GCLM, GDF15, GTPBP2, HMGCS1, HMOX1, HSPA13, HSPA1A, HSPA1B, HSPA5, HSPH1, INSIG1, LDLR, LPIN1, ME1, MNT, MRPL18, MSMO1, OSER1, SERP1, SLC3A2, SLC7A11, STIP1, TXNRD1, UBE2B, UGDH (PMID 17010675)
- CEP78, DCDC2, ENDOG, ERBB2, FZD7, GGCX, GTF2I, ID1, KANK2, OAS3, PIK3C2A, PISD, PKP3, PTDSS2, PTK7, S100A4, SUGP2, TAP1, TMBIM6 (PMID 39181414)
- CCL3, CRYAB, CXCL10, HSPA6, IL1B, IL6, PTGS1, TNF, TNFSF10 (PMID 25477506)
- BAX, CASP3, CASP9, CDA, UCK1 (PMID 27374097)
- TNFRSF10A, TNFRSF10B (PMID 20605676)

The compound results in decreased expression of mRNA:
- ARID5B, BIRC5, BTG1, CDC7, CDK2, CITED2, CYP1A1, EFNB2, GATD3, HILPDA, IL1RN, JAG1, KCNN2, LTN1, MAFB, MDH2, MSH6, MYCBP2, MYNN, NBN, NKX3-1, NREP, OPRK1, PDE9A, PIK3CD, PIK3R1, PPIF, PURA, RRM2, SESN1, SLTM, SOX4, TAOK3, TMPRSS2, TXNIP, WDR77, ZBTB43, ZC3H12A (PMID 17010675)
- CCN1, COL6A1, CYRIA, DNAJB4, SACK1D, HK2, HMGA2, HSPH1, JAK2, JUN, LAMB3, LAMC2, MCL1, PALM2AKAP2, PLAUR, SLC38A2, SQSTM1, TSPYL1, UBE2E1, UBE2S, ZEB1 (PMID 39181414)
- CCND1, MYC, PTGS2 (PMID 31715269)
- CASP8, DHODH (PMID 27374097)

The compound results in decreased expression of protein:
- AR, EGFR, FLT3 (PMID 17010675)
- CCND1, CTNNB1, PTGS2 (PMID 31715269)
- BCL2 (PMID 21466843)
- DHODH (PMID 27374097)
- LAMC2 (PMID 39181414)
- MYC (PMID 26474287)

The compound results in increased expression of protein:
- BAX, FAS, FASLG (PMID 21466843)
- TP53 (PMID 27374097)

The compound results in increased cleavage of protein:
- CASP3, CASP8, CASP9 (PMID 21466843)
- PARP1 (PMID 31715269)

The compound results in decreased phosphorylation of protein:
- AKT1 (PMID 21466843)
- GSK3B (PMID 31715269)
- STAT3 (PMID 39181414)

The compound results in increased degradation of protein:
- AR (PMID 18726991)

The compound results in increased activity of protein:
- HSF1 (PMID 34170685)

The compound results in decreased activity of protein:
- HSP90AA1 (PMID 17010675)

The compound results in decreased secretion of protein:
- IL6 (PMID 39181414)

The compound results in increased susceptibility to protein:
- TNFSF10 (PMID 20605676)

Interactions in context:
- the compound inhibits the reaction [ABCB11 protein results in increased transport of Taurodeoxycholic Acid] (PMID 35101544)
- Enzymes and Coenzymes inhibits the reaction [the compound inhibits the reaction [ABCB11 protein results in increased transport of Taurodeoxycholic Acid]] (PMID 35101544)
- the compound inhibits the reaction [TGFB1 protein results in increased expression of ACTA2 protein] (PMID 29789558)
- 2-(4-morpholinyl)-8-phenyl-4H-1-benzopyran-4-one promotes the reaction [the compound results in decreased phosphorylation of AKT1 protein] (PMID 31715269)
- calpain inhibitor 2 inhibits the reaction [the compound results in increased degradation of AR protein] (PMID 18726991)
- CAST inhibits the reaction [the compound results in increased degradation of AR protein] (PMID 18726991)
- [the compound co-treated with CNR2 protein] affects the localization of ARRB2 protein (PMID 31901889)
- Uridine inhibits the reaction [the compound results in increased expression of BAX protein] (PMID 27374097)
- [TNFSF10 protein co-treated with the compound] results in increased cleavage of CASP3 protein (PMID 20605676)
- Uridine inhibits the reaction [the compound results in increased cleavage of CASP3 protein] (PMID 27374097)
- Uridine inhibits the reaction [the compound results in increased cleavage of CASP9 protein] (PMID 27374097)
- the compound inhibits the reaction [Acetaminophen results in decreased activity of CAT protein] (PMID 28984147)
- the compound inhibits the reaction [Acetylcholine results in increased activity of [CHRNA3 protein binds to CHRNB2 protein]] (PMID 39914504)
- the compound inhibits the reaction [Acetylcholine results in increased activity of [CHRNA3 protein binds to CHRNB4 protein]] (PMID 39914504)
- the compound inhibits the reaction [TGFB1 protein results in decreased expression of CNR2 protein] (PMID 29789558)
- 2-(4-morpholinyl)-8-phenyl-4H-1-benzopyran-4-one promotes the reaction [the compound results in decreased expression of CTNNB1 protein] (PMID 31715269)
- Chir 99021 inhibits the reaction [the compound results in decreased expression of CTNNB1 protein] (PMID 31715269)
- GSK3B protein affects the reaction [the compound results in decreased expression of CTNNB1 protein] (PMID 31715269)
- Lithium Chloride inhibits the reaction [the compound results in decreased expression of CTNNB1 protein] (PMID 31715269)
- SB 216763 inhibits the reaction [the compound results in decreased expression of CTNNB1 protein] (PMID 31715269)
- [Sulfasalazine co-treated with the compound] affects the expression of EGFR protein (PMID 20007406)
- [Sulfasalazine co-treated with the compound] results in decreased expression of EGFR protein (PMID 20007406)
- the compound inhibits the reaction [TGFB1 protein results in increased expression of FN1 protein] (PMID 29789558)
- 2-(4-morpholinyl)-8-phenyl-4H-1-benzopyran-4-one promotes the reaction [the compound results in decreased phosphorylation of GSK3B protein] (PMID 31715269)
- Lithium Chloride inhibits the reaction [the compound results in decreased phosphorylation of GSK3B protein] (PMID 31715269)
- the compound inhibits the reaction [Acetaminophen results in decreased activity of GSR protein] (PMID 28984147)
- the compound inhibits the reaction [IFNG protein results in increased expression of ICAM1 protein] (PMID 16769766)
- the compound inhibits the reaction [IL1B protein results in increased expression of ICAM1 protein] (PMID 16769766)
- the compound inhibits the reaction [TNF protein results in increased expression of ICAM1 mRNA] (PMID 16769766)
- the compound inhibits the reaction [TNF protein results in increased expression of ICAM1 protein] (PMID 16769766)
- the compound inhibits the reaction [IFNG protein results in increased expression of VCAM1 protein] (PMID 16769766)
- the compound inhibits the reaction [IL1B protein results in increased expression of SELE protein] (PMID 16769766)
- the compound inhibits the reaction [IL1B protein results in increased expression of VCAM1 protein] (PMID 16769766)
- the compound results in decreased expression of and results in decreased phosphorylation of JAK2 protein (PMID 39181414)
- TNFRSF10A protein promotes the reaction [[TNFSF10 protein co-treated with the compound] results in increased cleavage of PARP1 protein] (PMID 20605676)
- TNFRSF10B protein promotes the reaction [[TNFSF10 protein co-treated with the compound] results in increased cleavage of PARP1 protein] (PMID 20605676)
- [TNFSF10 protein co-treated with the compound] results in increased cleavage of PARP1 protein (PMID 20605676)
- the compound inhibits the reaction [TNF protein affects the localization of and results in increased activity of RELA protein] (PMID 16769766)
- the compound inhibits the reaction [TNF protein results in increased expression of SELE mRNA] (PMID 16769766)
- the compound inhibits the reaction [TNF protein results in increased expression of SELE protein] (PMID 16769766)
- SLC7A11 protein results in decreased susceptibility to the compound (PMID 20007406)
- the compound inhibits the reaction [SLCO1B1 protein binds to and results in increased uptake of 2',7'-dichlorofluorescein] (PMID 34958783)
- the compound inhibits the reaction [TGFB1 protein results in increased phosphorylation of SMAD3 protein] (PMID 29789558)
- STAT3 protein affects the susceptibility to the compound (PMID 39181414)
- the compound inhibits the reaction [TNF protein results in increased expression of VCAM1 mRNA] (PMID 16769766)
- the compound inhibits the reaction [TNF protein results in increased expression of VCAM1 protein] (PMID 16769766)
- the compound results in increased expression of and results in increased localization of TNFRSF10A protein (PMID 20605676)
- the compound results in increased expression of and results in increased localization of TNFRSF10B protein (PMID 20605676)
- Uridine inhibits the reaction [the compound results in increased expression of TP53 protein] (PMID 27374097)

Effects on cell and tissue processes:
- the compound results in increased apoptotic process, in HL-60 Cells (PMID 27374097)
- Uridine inhibits the reaction [the compound results in increased apoptotic process], in HL-60 Cells (PMID 27374097)
- the compound results in decreased cell growth, in HCT116 Cells (PMID 31715269)
- [the compound results in decreased cell growth] which results in decreased expression of CCND1 mRNA, in HCT116 Cells (PMID 31715269)
- [the compound results in decreased cell growth] which results in decreased expression of CCND1 protein, in HCT116 Cells (PMID 31715269)
- [the compound results in decreased cell growth] which results in decreased expression of CTNNB1 protein, in HCT116 Cells (PMID 31715269)
- [the compound results in decreased cell growth] which results in decreased expression of MYC mRNA, in HCT116 Cells (PMID 31715269)
- [the compound results in decreased cell growth] which results in decreased expression of MYC protein, in HCT116 Cells (PMID 31715269)
- [the compound results in decreased cell growth] which results in decreased phosphorylation of GSK3B protein, in HCT116 Cells (PMID 31715269)
- the compound results in decreased cell population proliferation, in HL-60 Cells (PMID 27374097)
- the compound results in decreased cell population proliferation, in Ovary, Cell Line, Tumor (PMID 39181414)
- the compound results in decreased cell population proliferation, in Stomach, Cell Line, Tumor (PMID 39181414)
- STAT3 protein affects the reaction [the compound results in decreased cell population proliferation], in Ovary, Cell Line, Tumor (PMID 39181414)
- STAT3 protein affects the reaction [the compound results in decreased cell population proliferation], in Stomach, Cell Line, Tumor (PMID 39181414)
- 2-(4-morpholinyl)-8-phenyl-4H-1-benzopyran-4-one promotes the reaction [the compound results in decreased cellular metabolic process], in HCT116 Cells (PMID 31715269)
- 2-(4-morpholinyl)-8-phenyl-4H-1-benzopyran-4-one promotes the reaction [the compound results in decreased cellular metabolic process], in HT29 Cells (PMID 31715269)
- the compound inhibits the reaction [Acetaminophen results in decreased cellular metabolic process], in Hep G2 Cells (PMID 28984147)
- the compound results in decreased cellular metabolic process, in HCT116 Cells (PMID 31715269)
- the compound results in decreased cellular metabolic process, in HT29 Cells (PMID 31715269)
- Chir 99021 inhibits the reaction [the compound results in decreased cellular metabolic process], in HCT116 Cells (PMID 31715269)
- Chir 99021 inhibits the reaction [the compound results in decreased cellular metabolic process], in HT29 Cells (PMID 31715269)
- GSK3B protein affects the reaction [the compound results in decreased cellular metabolic process], in HCT116 Cells (PMID 31715269)
- GSK3B protein affects the reaction [the compound results in decreased cellular metabolic process], in HT29 Cells (PMID 31715269)
- Lithium Chloride inhibits the reaction [the compound results in decreased cellular metabolic process], in HCT116 Cells (PMID 31715269)
- Lithium Chloride inhibits the reaction [the compound results in decreased cellular metabolic process], in HT29 Cells (PMID 31715269)
- SB 216763 inhibits the reaction [the compound results in decreased cellular metabolic process], in HCT116 Cells (PMID 31715269)
- SB 216763 inhibits the reaction [the compound results in decreased cellular metabolic process], in HT29 Cells (PMID 31715269)
- the compound results in decreased cytidine biosynthetic process, in HL-60 Cells (PMID 27374097)
- the compound results in decreased deoxycytidine biosynthetic process, in HL-60 Cells (PMID 27374097)
- the compound inhibits the reaction [[Acetaminophen affects glutathione metabolic process] which results in decreased abundance of Glutathione], in Hep G2 Cells (PMID 28984147)
- the compound inhibits the reaction [Acetaminophen results in decreased glutathione peroxidase activity], in Hep G2 Cells (PMID 28984147)
- the compound inhibits the reaction [[Acetaminophen affects lipid catabolic process] which results in increased abundance of Malondialdehyde], in Hep G2 Cells (PMID 28984147)
- the compound inhibits the reaction [Acetaminophen results in decreased plasma membrane organization], in Hep G2 Cells, Cell Membrane (PMID 28984147)
- the compound results in increased positive regulation of membrane permeability, in HL-60 Cells, Cell Membrane (PMID 27374097)
- the compound inhibits the reaction [Acetaminophen results in increased protein oxidation], in Hep G2 Cells (PMID 28984147)
- the compound results in increased reactive oxygen species metabolic process, in Ovary, Cell Line, Tumor (PMID 39181414)
- [the compound results in increased reactive oxygen species metabolic process] which results in increased abundance of Reactive Oxygen Species, in Ovary, Cell Line, Tumor, Intracellular Space (PMID 39181414)
- STAT3 protein affects the reaction [[the compound results in increased reactive oxygen species metabolic process] which results in increased abundance of Reactive Oxygen Species], in Ovary, Cell Line, Tumor, Intracellular Space (PMID 39181414)
- the compound affects regulation of mitochondrial membrane potential, in HL-60 Cells (PMID 27374097)
- the compound affects regulation of nucleus size, in HL-60 Cells (PMID 27374097)
- the compound results in increased release of cytochrome c from mitochondria, in HL-60 Cells (PMID 27374097)
- the compound results in decreased uridine biosynthetic process, in HL-60 Cells (PMID 27374097)

Compound: celastrol (MeSH C050414)
